# SB-431542
Type: synthetic organic

Targets:
activin A receptor type 1C [ACVR1C] (inhibitor, inhibition; human; PMID 23130626, 19616940)
transforming growth factor beta receptor 1 [TGFBR1] (inhibitor, inhibition; pIC50 7.0; human; PMID 11855979)